VDR (Homo sapiens): relations recorded in PhosphoSitePlus

VDR has its phosphorylation controlled by CSNK2A1 [PMID 8384219, 8622969, 17368182, 26964622, 28602960]; PRKACA [PMID 15474498]; PRKCA [PMID 1656468, 14665442].